Anthranilate phosphoribosyltransferase (TRP4, UniProt P07285)

Organism: Saccharomyces cerevisiae S288C
EC: 2.4.2.18

Reactions catalysed
2-Aminobenzoic acid + Phosphoribosyl pyrophosphate => Pyrophosphate +  N-(5-phosphoribosyl)-anthranilate